MNXR174176: aromatic aminotransferase

Reaction: 2-oxoglutarate (MNXM1368744) + Aromatic-Amino-Acids (MNXM491600) = Aromatic-Oxoacids (MNXM491601) + L-glutamate (MNXM741173)
Not balanced or not checked.
EC numbers: 2.6.1.57 (aromatic-amino-acid transaminase)

The same reaction in each source database:
- ModelSEED rxn17654 (aromatic aminotransferase; 2.6.1.57-RXN.c; ArAT; aromatic amino acid aminotransferase; aromatic-amino-acid transaminase; aromatic-amino-acid:2-oxoglutarate aminotransferase): 2-Oxoglutarate + Aromatic-Amino-Acids = L-Glutamate + Aromatic-Oxoacids
- ModelSEED rxn27523 (aromatic aminotransferase; 2.6.1.57-RXN.d; ArAT; aromatic amino acid aminotransferase; aromatic-amino-acid transaminase; aromatic-amino-acid:2-oxoglutarate aminotransferase): 2-Oxoglutarate + Aromatic-Amino-Acids = L-Glutamate + Aromatic-Oxoacids
- ModelSEED rxn37936 (2.6.1.57-RXN.e; ArAT; aromatic amino acid aminotransferase; aromatic aminotransferase; aromatic-amino-acid transaminase; aromatic-amino-acid:2-oxoglutarate aminotransferase): 2-Oxoglutarate + Aromatic-Amino-Acids = L-Glutamate + Aromatic-Oxoacids
